PLCE1: innate immunity interactions
Curated in InnateDB. Organism: Homo sapiens.

HRAS physically interacts with PLCE1 (physical interaction). affinity chromatography technology, PMID 11022048; anti tag coimmunoprecipitation, fibroblast, kidney, PMID 11022048
KIT physically interacts with PLCE1 (physical interaction). affinity chromatography technology, PMID 12878163
PLCE1 physically interacts with RAP1A (physical interaction). affinity chromatography technology, PMID 11022048